reduced 2[4Fe-4S]-[ferredoxin] (cpd41771) in ModelSEED biochemistry

Formed in:
- 15,16-Dihydrobiliverdin + oxidized 2[4Fe-4S]-[ferredoxin] <=> 2 H+ + Biliverdin + reduced 2[4Fe-4S]-[ferredoxin] (rxn48603)
- 1,4,5,6-Tetrahydro-6-oxonicotinate + oxidized 2[4Fe-4S]-[ferredoxin] <=> 2 H+ + 6-Hydroxynicotinate + reduced 2[4Fe-4S]-[ferredoxin] (rxn49125)
- (3Z)-phycoerythrobilin + oxidized 2[4Fe-4S]-[ferredoxin] <=> 2 H+ + 15,16-Dihydrobiliverdin + reduced 2[4Fe-4S]-[ferredoxin] (rxn49452)
- (3Z)-phycoerythrobilin + 2 oxidized 2[4Fe-4S]-[ferredoxin] <=> 4 H+ + Biliverdin + 2 reduced 2[4Fe-4S]-[ferredoxin] (rxn49679)
- 2 ADP + 2 Phosphate + chlorophyllide a + oxidized 2[4Fe-4S]-[ferredoxin] <=> 2 H2O + 2 ATP + protochlorophyllide a + reduced 2[4Fe-4S]-[ferredoxin] (rxn49815)
- H2O + Benzoyl-CoA + oxidized 2[4Fe-4S]-[ferredoxin] <=> 2 H+ + 4-Hydroxybenzoyl-CoA + reduced 2[4Fe-4S]-[ferredoxin] (rxn49895)
- Oxalate + oxidized 2[4Fe-4S]-[ferredoxin] <=> 2 CO2 + reduced 2[4Fe-4S]-[ferredoxin] (rxn49930)
- 2 ADP + 2 Phosphate + Cyclohexa-1,5-dienecarbonyl-CoA + oxidized 2[4Fe-4S]-[ferredoxin] <=> 2 H2O + 2 ATP + Benzoyl-CoA + reduced 2[4Fe-4S]-[ferredoxin] (rxn49932)
- 2,3-Bis-(O-phytanyl)-sn-glycerol 1-phosphate + 8 oxidized 2[4Fe-4S]-[ferredoxin] <=> 16 H+ + 2,3-Bis-O-(geranylgeranyl)glycerol 1-phosphate + 8 reduced 2[4Fe-4S]-[ferredoxin] (rxn50474)
- CPD-17768 + 8 oxidized 2[4Fe-4S]-[ferredoxin] <=> 16 H+ + CPD-17767 + 8 reduced 2[4Fe-4S]-[ferredoxin] (rxn53683)
Consumed in:
- O2 + 2 H+ + Progesterone + reduced 2[4Fe-4S]-[ferredoxin] <=> H2O + 15beta-Hydroxyprogesterone + oxidized 2[4Fe-4S]-[ferredoxin] (rxn49786)
- O2 + 2 H+ + 1-deoxypentalenate + reduced 2[4Fe-4S]-[ferredoxin] <=> H2O + pentalenate + oxidized 2[4Fe-4S]-[ferredoxin] (rxn50279)
- 3 H+ + H2S + L-Aspartate4-semialdehyde + reduced 2[4Fe-4S]-[ferredoxin] <=> H2O + Homocysteine + oxidized 2[4Fe-4S]-[ferredoxin] (rxn54462)